Organism: Bacillus cereus (strain G9842)

Sub-pathway: (S)-dihydroorotate from bicarbonate
Step 1 of 3: Carbamoyl phosphate synthase large chain, gene carB (BCG9842_B1257), UniProt B7IUP6, EC 6.3.4.16, 6.3.5.5
  hydrogencarbonate + L-glutamine + 2 ATP + H2O = carbamoyl phosphate + L-glutamate + 2 ADP + phosphate + 2 H(+) [RHEA:18633]
  hydrogencarbonate + NH4(+) + 2 ATP = carbamoyl phosphate + 2 ADP + phosphate + 2 H(+) [RHEA:18029]
  Cofactors: Mg(2+), Mn(2+)
  Evidence for the pathway: by sequence model
Step 2 of 3: Aspartate carbamoyltransferase catalytic subunit, gene pyrB (BCG9842_B1254), UniProt B7IUP9, EC 2.1.3.2
  carbamoyl phosphate + L-aspartate = N-carbamoyl-L-aspartate + phosphate + H(+) [RHEA:20013]
  Evidence for the pathway: by sequence model
Step 3 of 3: Dihydroorotase, gene pyrC (BCG9842_B1255), UniProt B7IUP8, EC 3.5.2.3
  (S)-dihydroorotate + H2O = N-carbamoyl-L-aspartate + H(+) [RHEA:24296]
  Cofactors: Zn(2+)
  Evidence for the pathway: by sequence model

Sub-pathway: orotate from (S)-dihydroorotate (NAD(+) route)
Step 1 of 1: Dihydroorotate dehydrogenase B (NAD(+)), catalytic subunit, gene pyrD (BCG9842_B1259), UniProt B7IUP4, EC 1.3.1.14
  (S)-dihydroorotate + NAD(+) = orotate + NADH + H(+) [RHEA:13513]
  Cofactors: FMN
  Location: Cytoplasm
Step 1 of 1: Dihydroorotate dehydrogenase B (NAD(+)), electron transfer subunit, gene pyrK (BCG9842_B1258), UniProt B7IUP5
  Cofactors: [2Fe-2S] cluster, FAD
  Function: Responsible for channeling the electrons from the oxidation of dihydroorotate from the FMN redox center in the PyrD type B subunit to the ultimate electron acceptor NAD(+).
  Evidence for the pathway: by sequence model

Sub-pathway: UMP from orotate
Step 1 of 2: Orotate phosphoribosyltransferase, gene pyrE (BCG9842_B1261), UniProt B7IUP2, EC 2.4.2.10
  orotidine 5'-phosphate + diphosphate = orotate + 5-phospho-alpha-D-ribose 1-diphosphate [RHEA:10380]
  Cofactors: Mg(2+)
  Evidence for the pathway: by sequence model
Step 2 of 2: Orotidine 5'-phosphate decarboxylase, gene pyrF (BCG9842_B1260), UniProt B7IUP3, EC 4.1.1.23
  orotidine 5'-phosphate + H(+) = UMP + CO2 [RHEA:11596]
  Evidence for the pathway: by sequence model

Pathway: UMP biosynthesis via de novo pathway (pyrimidine metabolism) in Bacillus cereus (strain G9842).
